Curated chemical-gene interactions, Comparative Toxicogenomics Database (part 5 of 10)
Organism: Homo sapiens

- [the compound co-treated with Deoxycholic Acid co-treated with Chenodeoxycholic Acid co-treated with Glycodeoxycholic Acid co-treated with Glycocholic Acid co-treated with 6-hydroxy-5-((p- sulfophenyl)azo)-2-naphthalenesulfonic acid disodium salt] results in increased expression of FTH1 mRNA (PMID 33819548)
- [the compound co-treated with Deoxycholic Acid co-treated with Chenodeoxycholic Acid co-treated with Glycodeoxycholic Acid co-treated with Glycocholic Acid co-treated with Acetaminophen] results in increased expression of FTH1 mRNA (PMID 33819548)
- [the compound co-treated with Deoxycholic Acid co-treated with Chenodeoxycholic Acid co-treated with Glycodeoxycholic Acid co-treated with Glycocholic Acid co-treated with Tartrazine] results in increased expression of FTH1 mRNA (PMID 33819548)
- [Tartrazine co-treated with the compound co-treated with Deoxycholic Acid co-treated with Chenodeoxycholic Acid co-treated with Glycodeoxycholic Acid co-treated with Glycocholic Acid] results in decreased expression of G6PC mRNA (PMID 34589561)
- [Acetaminophen co-treated with the compound co-treated with Deoxycholic Acid co-treated with Chenodeoxycholic Acid co-treated with Glycodeoxycholic Acid co-treated with Glycocholic Acid] results in decreased expression of GBA3 mRNA (PMID 34589561)
- [Tartrazine co-treated with the compound co-treated with Deoxycholic Acid co-treated with Chenodeoxycholic Acid co-treated with Glycodeoxycholic Acid co-treated with Glycocholic Acid] results in decreased expression of GBA3 mRNA (PMID 34589561)
- [the compound co-treated with Deoxycholic Acid co-treated with Chenodeoxycholic Acid co-treated with Glycodeoxycholic Acid co-treated with Glycocholic Acid co-treated with 6-hydroxy-5-((p- sulfophenyl)azo)-2-naphthalenesulfonic acid disodium salt] results in increased expression of GCLM mRNA (PMID 33819548)
- [the compound co-treated with Deoxycholic Acid co-treated with Chenodeoxycholic Acid co-treated with Glycodeoxycholic Acid co-treated with Glycocholic Acid co-treated with Acetaminophen] results in increased expression of GCLM mRNA (PMID 33819548)
- [the compound co-treated with Deoxycholic Acid co-treated with Chenodeoxycholic Acid co-treated with Glycodeoxycholic Acid co-treated with Glycocholic Acid co-treated with Tartrazine] results in increased expression of GCLM mRNA (PMID 33819548)
- [the compound co-treated with Deoxycholic Acid co-treated with Chenodeoxycholic Acid co-treated with Glycodeoxycholic Acid co-treated with Glycocholic Acid co-treated with Atazanavir Sulfate] results in increased expression of GGT1 mRNA (PMID 33819548)
- [the compound co-treated with Deoxycholic Acid co-treated with Chenodeoxycholic Acid co-treated with Glycodeoxycholic Acid co-treated with Glycocholic Acid co-treated with Cyclosporine] results in increased expression of GGT1 mRNA (PMID 33819548)
- [the compound co-treated with Deoxycholic Acid co-treated with Chenodeoxycholic Acid co-treated with Glycodeoxycholic Acid co-treated with Glycocholic Acid co-treated with nefazodone] results in increased expression of GGT1 mRNA (PMID 33819548)
- [the compound co-treated with Deoxycholic Acid co-treated with Chenodeoxycholic Acid co-treated with Glycodeoxycholic Acid co-treated with Glycocholic Acid co-treated with Acetaminophen] results in decreased expression of GJB1 mRNA (PMID 33819548)
- [the compound co-treated with Deoxycholic Acid co-treated with Chenodeoxycholic Acid co-treated with Glycodeoxycholic Acid co-treated with Glycocholic Acid co-treated with Atazanavir Sulfate] results in decreased expression of GJB1 mRNA (PMID 33819548)
- [the compound co-treated with Deoxycholic Acid co-treated with Chenodeoxycholic Acid co-treated with Glycodeoxycholic Acid co-treated with Glycocholic Acid co-treated with Cyclosporine] results in decreased expression of GJB1 mRNA (PMID 33819548)
- [the compound co-treated with Deoxycholic Acid co-treated with Chenodeoxycholic Acid co-treated with Glycodeoxycholic Acid co-treated with Glycocholic Acid co-treated with nefazodone] results in decreased expression of GJB1 mRNA (PMID 33819548)
- [the compound co-treated with Deoxycholic Acid co-treated with Chenodeoxycholic Acid co-treated with Glycodeoxycholic Acid co-treated with Glycocholic Acid co-treated with 6-hydroxy-5-((p- sulfophenyl)azo)-2-naphthalenesulfonic acid disodium salt] results in decreased expression of GJB2 mRNA (PMID 33819548)
- [the compound co-treated with Deoxycholic Acid co-treated with Chenodeoxycholic Acid co-treated with Glycodeoxycholic Acid co-treated with Glycocholic Acid co-treated with Acetaminophen] results in decreased expression of GJB2 mRNA (PMID 33819548)
- [the compound co-treated with Deoxycholic Acid co-treated with Chenodeoxycholic Acid co-treated with Glycodeoxycholic Acid co-treated with Glycocholic Acid co-treated with Cyclosporine] results in decreased expression of GJB2 mRNA (PMID 33819548)
- [the compound co-treated with Deoxycholic Acid co-treated with Chenodeoxycholic Acid co-treated with Glycodeoxycholic Acid co-treated with Glycocholic Acid co-treated with nefazodone] results in decreased expression of GJB2 mRNA (PMID 33819548)
- [the compound co-treated with Deoxycholic Acid co-treated with Chenodeoxycholic Acid co-treated with Glycodeoxycholic Acid co-treated with Glycocholic Acid co-treated with Tartrazine] results in decreased expression of GJB2 mRNA (PMID 33819548)
- [the compound co-treated with Deoxycholic Acid co-treated with Chenodeoxycholic Acid co-treated with Glycodeoxycholic Acid co-treated with Glycocholic Acid co-treated with Acetaminophen] results in decreased expression of GK mRNA (PMID 33819548)
- [the compound co-treated with Deoxycholic Acid co-treated with Chenodeoxycholic Acid co-treated with Glycodeoxycholic Acid co-treated with Glycocholic Acid co-treated with Atazanavir Sulfate] results in increased expression of GK mRNA (PMID 33819548)
- [the compound co-treated with Deoxycholic Acid co-treated with Chenodeoxycholic Acid co-treated with Glycodeoxycholic Acid co-treated with Glycocholic Acid co-treated with Cyclosporine] results in increased expression of GK mRNA (PMID 33819548)
- [the compound co-treated with Deoxycholic Acid co-treated with Chenodeoxycholic Acid co-treated with Glycodeoxycholic Acid co-treated with Glycocholic Acid co-treated with nefazodone] results in increased expression of GK mRNA (PMID 33819548)
- [Triclosan co-treated with the compound co-treated with Deoxycholic Acid co-treated with Chenodeoxycholic Acid co-treated with Glycodeoxycholic Acid co-treated with Glycocholic Acid] results in decreased expression of GLYAT mRNA (PMID 34589561)
- [the compound co-treated with Deoxycholic Acid co-treated with Chenodeoxycholic Acid co-treated with Glycodeoxycholic Acid co-treated with Glycocholic Acid] results in increased expression of GNA13 mRNA (PMID 34589561)
- [Acetaminophen co-treated with the compound co-treated with Deoxycholic Acid co-treated with Chenodeoxycholic Acid co-treated with Glycodeoxycholic Acid co-treated with Glycocholic Acid] results in increased expression of GOLGA2P10 mRNA (PMID 34589561)
- [Acetaminophen co-treated with the compound co-treated with Deoxycholic Acid co-treated with Chenodeoxycholic Acid co-treated with Glycodeoxycholic Acid co-treated with Glycocholic Acid] results in increased expression of GPC5 mRNA (PMID 34589561)
- [the compound co-treated with Deoxycholic Acid co-treated with Chenodeoxycholic Acid co-treated with Glycodeoxycholic Acid co-treated with Glycocholic Acid] results in increased expression of GPLD1 mRNA (PMID 34589561)
- [Tartrazine co-treated with the compound co-treated with Deoxycholic Acid co-treated with Chenodeoxycholic Acid co-treated with Glycodeoxycholic Acid co-treated with Glycocholic Acid] results in decreased expression of GPR88 mRNA (PMID 34589561)
- [the compound co-treated with Deoxycholic Acid co-treated with Chenodeoxycholic Acid co-treated with Glycodeoxycholic Acid co-treated with Glycocholic Acid co-treated with 6-hydroxy-5-((p- sulfophenyl)azo)-2-naphthalenesulfonic acid disodium salt] results in increased expression of GPRC5B mRNA (PMID 33819548)
- [the compound co-treated with Deoxycholic Acid co-treated with Chenodeoxycholic Acid co-treated with Glycodeoxycholic Acid co-treated with Glycocholic Acid co-treated with Atazanavir Sulfate] results in increased expression of GPRC5B mRNA (PMID 33819548)
- [the compound co-treated with Deoxycholic Acid co-treated with Chenodeoxycholic Acid co-treated with Glycodeoxycholic Acid co-treated with Glycocholic Acid co-treated with Cyclosporine] results in decreased expression of GPRC5B mRNA (PMID 33819548)
- [the compound co-treated with Deoxycholic Acid co-treated with Chenodeoxycholic Acid co-treated with Glycodeoxycholic Acid co-treated with Glycocholic Acid co-treated with nefazodone] results in increased expression of GPRC5B mRNA (PMID 33819548)
- [the compound co-treated with Deoxycholic Acid co-treated with Chenodeoxycholic Acid co-treated with Glycodeoxycholic Acid co-treated with Glycocholic Acid co-treated with Tartrazine] results in increased expression of GPRC5B mRNA (PMID 33819548)
- [Atazanavir Sulfate co-treated with the compound co-treated with Deoxycholic Acid co-treated with Chenodeoxycholic Acid co-treated with Glycodeoxycholic Acid co-treated with Glycocholic Acid] results in decreased expression of GPX2 mRNA (PMID 32152650)
- [the compound co-treated with Deoxycholic Acid co-treated with Chenodeoxycholic Acid co-treated with Glycodeoxycholic Acid co-treated with Glycocholic Acid co-treated with 6-hydroxy-5-((p- sulfophenyl)azo)-2-naphthalenesulfonic acid disodium salt] results in decreased expression of GPX2 mRNA (PMID 33819548)
- [the compound co-treated with Deoxycholic Acid co-treated with Chenodeoxycholic Acid co-treated with Glycodeoxycholic Acid co-treated with Glycocholic Acid co-treated with Acetaminophen] results in decreased expression of GPX2 mRNA (PMID 33819548)
- [the compound co-treated with Deoxycholic Acid co-treated with Chenodeoxycholic Acid co-treated with Glycodeoxycholic Acid co-treated with Glycocholic Acid co-treated with Atazanavir Sulfate] results in decreased expression of GPX2 mRNA (PMID 33819548)
- [the compound co-treated with Deoxycholic Acid co-treated with Chenodeoxycholic Acid co-treated with Glycodeoxycholic Acid co-treated with Glycocholic Acid co-treated with Cyclosporine] results in decreased expression of GPX2 mRNA (PMID 33819548)
- [the compound co-treated with Deoxycholic Acid co-treated with Chenodeoxycholic Acid co-treated with Glycodeoxycholic Acid co-treated with Glycocholic Acid co-treated with nefazodone] results in decreased expression of GPX2 mRNA (PMID 33819548)
- [nefazodone co-treated with the compound co-treated with Deoxycholic Acid co-treated with Chenodeoxycholic Acid co-treated with Glycodeoxycholic Acid co-treated with Glycocholic Acid] results in decreased expression of GPX2 mRNA (PMID 32152650)
- [Atazanavir Sulfate co-treated with the compound co-treated with Deoxycholic Acid co-treated with Chenodeoxycholic Acid co-treated with Glycodeoxycholic Acid co-treated with Glycocholic Acid] results in decreased expression of GSTA1 mRNA (PMID 32152650)
- [Cyclosporine co-treated with the compound co-treated with Deoxycholic Acid co-treated with Chenodeoxycholic Acid co-treated with Glycodeoxycholic Acid co-treated with Glycocholic Acid] results in decreased expression of GSTA1 mRNA (PMID 32152650)
- [the compound co-treated with Deoxycholic Acid co-treated with Chenodeoxycholic Acid co-treated with Glycodeoxycholic Acid co-treated with Glycocholic Acid co-treated with 6-hydroxy-5-((p- sulfophenyl)azo)-2-naphthalenesulfonic acid disodium salt] results in decreased expression of GSTA1 mRNA (PMID 33819548)
- [the compound co-treated with Deoxycholic Acid co-treated with Chenodeoxycholic Acid co-treated with Glycodeoxycholic Acid co-treated with Glycocholic Acid co-treated with Acetaminophen] results in decreased expression of GSTA1 mRNA (PMID 33819548)
- [the compound co-treated with Deoxycholic Acid co-treated with Chenodeoxycholic Acid co-treated with Glycodeoxycholic Acid co-treated with Glycocholic Acid co-treated with Tartrazine] results in decreased expression of GSTA1 mRNA (PMID 33819548)
- [the compound co-treated with Deoxycholic Acid co-treated with Chenodeoxycholic Acid co-treated with Glycodeoxycholic Acid co-treated with Glycocholic Acid co-treated with Triclosan] results in decreased expression of GSTA1 mRNA (PMID 33819548)
- [the compound co-treated with Deoxycholic Acid co-treated with Chenodeoxycholic Acid co-treated with Glycodeoxycholic Acid co-treated with Glycocholic Acid] results in decreased expression of GSTA1 mRNA (PMID 33819548)
- [nefazodone co-treated with the compound co-treated with Deoxycholic Acid co-treated with Chenodeoxycholic Acid co-treated with Glycodeoxycholic Acid co-treated with Glycocholic Acid] results in decreased expression of GSTA1 mRNA (PMID 32152650)
- [Atazanavir Sulfate co-treated with the compound co-treated with Deoxycholic Acid co-treated with Chenodeoxycholic Acid co-treated with Glycodeoxycholic Acid co-treated with Glycocholic Acid] results in decreased expression of GSTA3 mRNA (PMID 32152650)
- [Cyclosporine co-treated with the compound co-treated with Deoxycholic Acid co-treated with Chenodeoxycholic Acid co-treated with Glycodeoxycholic Acid co-treated with Glycocholic Acid] results in decreased expression of GSTA3 mRNA (PMID 32152650)
- [the compound co-treated with Deoxycholic Acid co-treated with Chenodeoxycholic Acid co-treated with Glycodeoxycholic Acid co-treated with Glycocholic Acid co-treated with 6-hydroxy-5-((p- sulfophenyl)azo)-2-naphthalenesulfonic acid disodium salt] results in decreased expression of GSTA3 mRNA (PMID 33819548)
- [the compound co-treated with Deoxycholic Acid co-treated with Chenodeoxycholic Acid co-treated with Glycodeoxycholic Acid co-treated with Glycocholic Acid co-treated with Acetaminophen] results in decreased expression of GSTA3 mRNA (PMID 33819548)
- [the compound co-treated with Deoxycholic Acid co-treated with Chenodeoxycholic Acid co-treated with Glycodeoxycholic Acid co-treated with Glycocholic Acid co-treated with Tartrazine] results in decreased expression of GSTA3 mRNA (PMID 33819548)
- [the compound co-treated with Deoxycholic Acid co-treated with Chenodeoxycholic Acid co-treated with Glycodeoxycholic Acid co-treated with Glycocholic Acid co-treated with Triclosan] results in decreased expression of GSTA3 mRNA (PMID 33819548)
- [the compound co-treated with Deoxycholic Acid co-treated with Chenodeoxycholic Acid co-treated with Glycodeoxycholic Acid co-treated with Glycocholic Acid] results in decreased expression of GSTA3 mRNA (PMID 33819548)
- [nefazodone co-treated with the compound co-treated with Deoxycholic Acid co-treated with Chenodeoxycholic Acid co-treated with Glycodeoxycholic Acid co-treated with Glycocholic Acid] results in decreased expression of GSTA3 mRNA (PMID 32152650)
- [the compound co-treated with Deoxycholic Acid co-treated with Chenodeoxycholic Acid co-treated with Glycodeoxycholic Acid co-treated with Glycocholic Acid co-treated with 6-hydroxy-5-((p- sulfophenyl)azo)-2-naphthalenesulfonic acid disodium salt] results in increased expression of GSTA4 mRNA (PMID 33819548)
- [the compound co-treated with Deoxycholic Acid co-treated with Chenodeoxycholic Acid co-treated with Glycodeoxycholic Acid co-treated with Glycocholic Acid co-treated with Acetaminophen] results in decreased expression of GSTA4 mRNA (PMID 33819548)
- [the compound co-treated with Deoxycholic Acid co-treated with Chenodeoxycholic Acid co-treated with Glycodeoxycholic Acid co-treated with Glycocholic Acid co-treated with Tartrazine] results in decreased expression of GSTA4 mRNA (PMID 33819548)
- [Cyclosporine co-treated with the compound co-treated with Deoxycholic Acid co-treated with Chenodeoxycholic Acid co-treated with Glycodeoxycholic Acid co-treated with Glycocholic Acid] results in decreased expression of GSTK1 mRNA (PMID 32152650)
- [Cyclosporine co-treated with the compound co-treated with Deoxycholic Acid co-treated with Chenodeoxycholic Acid co-treated with Glycodeoxycholic Acid co-treated with Glycocholic Acid] results in decreased expression of GSTM1 mRNA (PMID 32152650)
- [nefazodone co-treated with the compound co-treated with Deoxycholic Acid co-treated with Chenodeoxycholic Acid co-treated with Glycodeoxycholic Acid co-treated with Glycocholic Acid] results in decreased expression of GSTM1 mRNA (PMID 32152650)
- [Cyclosporine co-treated with the compound co-treated with Deoxycholic Acid co-treated with Chenodeoxycholic Acid co-treated with Glycodeoxycholic Acid co-treated with Glycocholic Acid] results in decreased expression of GSTM2 mRNA (PMID 32152650)
- [nefazodone co-treated with the compound co-treated with Deoxycholic Acid co-treated with Chenodeoxycholic Acid co-treated with Glycodeoxycholic Acid co-treated with Glycocholic Acid] results in decreased expression of GSTM2 mRNA (PMID 32152650)
- [Atazanavir Sulfate co-treated with the compound co-treated with Deoxycholic Acid co-treated with Chenodeoxycholic Acid co-treated with Glycodeoxycholic Acid co-treated with Glycocholic Acid] results in decreased expression of GSTM4 mRNA (PMID 32152650)
- [Cyclosporine co-treated with the compound co-treated with Deoxycholic Acid co-treated with Chenodeoxycholic Acid co-treated with Glycodeoxycholic Acid co-treated with Glycocholic Acid] results in decreased expression of GSTM4 mRNA (PMID 32152650)
- [nefazodone co-treated with the compound co-treated with Deoxycholic Acid co-treated with Chenodeoxycholic Acid co-treated with Glycodeoxycholic Acid co-treated with Glycocholic Acid] results in decreased expression of GSTM4 mRNA (PMID 32152650)
- [the compound co-treated with Deoxycholic Acid co-treated with Chenodeoxycholic Acid co-treated with Glycodeoxycholic Acid co-treated with Glycocholic Acid co-treated with 6-hydroxy-5-((p- sulfophenyl)azo)-2-naphthalenesulfonic acid disodium salt] results in decreased expression of GSTT1 mRNA (PMID 33819548)
- [the compound co-treated with Deoxycholic Acid co-treated with Chenodeoxycholic Acid co-treated with Glycodeoxycholic Acid co-treated with Glycocholic Acid co-treated with Acetaminophen] results in decreased expression of GSTT1 mRNA (PMID 33819548)
- [the compound co-treated with Deoxycholic Acid co-treated with Chenodeoxycholic Acid co-treated with Glycodeoxycholic Acid co-treated with Glycocholic Acid co-treated with Tartrazine] results in decreased expression of GSTT1 mRNA (PMID 33819548)
- [the compound co-treated with Deoxycholic Acid co-treated with Chenodeoxycholic Acid co-treated with Glycodeoxycholic Acid co-treated with Glycocholic Acid co-treated with Triclosan] results in decreased expression of GSTT1 mRNA (PMID 33819548)
- [the compound co-treated with Deoxycholic Acid co-treated with Chenodeoxycholic Acid co-treated with Glycodeoxycholic Acid co-treated with Glycocholic Acid co-treated with Acetaminophen] results in decreased expression of HACL1 mRNA (PMID 33819548)
- [the compound co-treated with Deoxycholic Acid co-treated with Chenodeoxycholic Acid co-treated with Glycodeoxycholic Acid co-treated with Glycocholic Acid co-treated with Atazanavir Sulfate] results in decreased expression of HACL1 mRNA (PMID 33819548)
- [the compound co-treated with Deoxycholic Acid co-treated with Chenodeoxycholic Acid co-treated with Glycodeoxycholic Acid co-treated with Glycocholic Acid] results in decreased expression of HAO2 mRNA (PMID 34589561)
- [Triclosan co-treated with the compound co-treated with Deoxycholic Acid co-treated with Chenodeoxycholic Acid co-treated with Glycodeoxycholic Acid co-treated with Glycocholic Acid] results in decreased expression of HAO2 mRNA (PMID 34589561)
- [Triclosan co-treated with the compound co-treated with Deoxycholic Acid co-treated with Chenodeoxycholic Acid co-treated with Glycodeoxycholic Acid co-treated with Glycocholic Acid] results in increased expression of HERC6 mRNA (PMID 34589561)
- [Cyclosporine co-treated with the compound co-treated with Deoxycholic Acid co-treated with Chenodeoxycholic Acid co-treated with Glycodeoxycholic Acid co-treated with Glycocholic Acid] results in increased expression of HERPUD1 mRNA (PMID 32152650)
- [nefazodone co-treated with the compound co-treated with Deoxycholic Acid co-treated with Chenodeoxycholic Acid co-treated with Glycodeoxycholic Acid co-treated with Glycocholic Acid] results in increased expression of HERPUD1 mRNA (PMID 32152650)
- [the compound co-treated with Deoxycholic Acid co-treated with Chenodeoxycholic Acid co-treated with Glycodeoxycholic Acid co-treated with Glycocholic Acid co-treated with 6-hydroxy-5-((p- sulfophenyl)azo)-2-naphthalenesulfonic acid disodium salt] results in decreased expression of HGF mRNA (PMID 33819548)
- [the compound co-treated with Deoxycholic Acid co-treated with Chenodeoxycholic Acid co-treated with Glycodeoxycholic Acid co-treated with Glycocholic Acid co-treated with Acetaminophen] results in decreased expression of HGF mRNA (PMID 33819548)
- [the compound co-treated with Deoxycholic Acid co-treated with Chenodeoxycholic Acid co-treated with Glycodeoxycholic Acid co-treated with Glycocholic Acid co-treated with Atazanavir Sulfate] results in decreased expression of HGF mRNA (PMID 33819548)
- [the compound co-treated with Deoxycholic Acid co-treated with Chenodeoxycholic Acid co-treated with Glycodeoxycholic Acid co-treated with Glycocholic Acid co-treated with Cyclosporine] results in decreased expression of HGF mRNA (PMID 33819548)
- [the compound co-treated with Deoxycholic Acid co-treated with Chenodeoxycholic Acid co-treated with Glycodeoxycholic Acid co-treated with Glycocholic Acid co-treated with nefazodone] results in decreased expression of HGF mRNA (PMID 33819548)
- [the compound co-treated with Deoxycholic Acid co-treated with Chenodeoxycholic Acid co-treated with Glycodeoxycholic Acid co-treated with Glycocholic Acid] results in decreased expression of HGF mRNA (PMID 33819548)
- the compound inhibits the reaction [Cholera Toxin results in increased expression of HGF protein] (PMID 15802798)
- [the compound co-treated with Deoxycholic Acid co-treated with Chenodeoxycholic Acid co-treated with Glycodeoxycholic Acid co-treated with Glycocholic Acid co-treated with Acetaminophen] results in decreased expression of HMGCR mRNA (PMID 33819548)
- [the compound co-treated with Deoxycholic Acid co-treated with Chenodeoxycholic Acid co-treated with Glycodeoxycholic Acid co-treated with Glycocholic Acid co-treated with Cyclosporine] results in decreased expression of HMGCR mRNA (PMID 33819548)
- [Acetaminophen co-treated with the compound co-treated with Deoxycholic Acid co-treated with Chenodeoxycholic Acid co-treated with Glycodeoxycholic Acid co-treated with Glycocholic Acid] results in decreased expression of HMGCS2 mRNA (PMID 34589561)
- [Tartrazine co-treated with the compound co-treated with Deoxycholic Acid co-treated with Chenodeoxycholic Acid co-treated with Glycodeoxycholic Acid co-treated with Glycocholic Acid] results in decreased expression of HMGCS2 mRNA (PMID 34589561)
- [Cyclosporine co-treated with the compound co-treated with Deoxycholic Acid co-treated with Chenodeoxycholic Acid co-treated with Glycodeoxycholic Acid co-treated with Glycocholic Acid] results in increased expression of HMOX1 mRNA (PMID 32152650)
- [Acetaminophen co-treated with the compound co-treated with Deoxycholic Acid co-treated with Chenodeoxycholic Acid co-treated with Glycodeoxycholic Acid co-treated with Glycocholic Acid] results in decreased expression of HNMT mRNA (PMID 34589561)
- [the compound co-treated with Deoxycholic Acid co-treated with Chenodeoxycholic Acid co-treated with Glycodeoxycholic Acid co-treated with Glycocholic Acid co-treated with 6-hydroxy-5-((p- sulfophenyl)azo)-2-naphthalenesulfonic acid disodium salt] results in decreased expression of HPX mRNA (PMID 33819548)
- [the compound co-treated with Deoxycholic Acid co-treated with Chenodeoxycholic Acid co-treated with Glycodeoxycholic Acid co-treated with Glycocholic Acid co-treated with Acetaminophen] results in decreased expression of HPX mRNA (PMID 33819548)
- [the compound co-treated with Deoxycholic Acid co-treated with Chenodeoxycholic Acid co-treated with Glycodeoxycholic Acid co-treated with Glycocholic Acid co-treated with Atazanavir Sulfate] results in decreased expression of HPX mRNA (PMID 33819548)
- [the compound co-treated with Deoxycholic Acid co-treated with Chenodeoxycholic Acid co-treated with Glycodeoxycholic Acid co-treated with Glycocholic Acid co-treated with Cyclosporine] results in decreased expression of HPX mRNA (PMID 33819548)
- [the compound co-treated with Deoxycholic Acid co-treated with Chenodeoxycholic Acid co-treated with Glycodeoxycholic Acid co-treated with Glycocholic Acid co-treated with nefazodone] results in decreased expression of HPX mRNA (PMID 33819548)
- [the compound co-treated with Deoxycholic Acid co-treated with Chenodeoxycholic Acid co-treated with Glycodeoxycholic Acid co-treated with Glycocholic Acid co-treated with Tartrazine] results in decreased expression of HPX mRNA (PMID 33819548)
- [the compound co-treated with Deoxycholic Acid co-treated with Chenodeoxycholic Acid co-treated with Glycodeoxycholic Acid co-treated with Glycocholic Acid] results in decreased expression of HPX mRNA (PMID 33819548)
- [Acetaminophen co-treated with the compound co-treated with Deoxycholic Acid co-treated with Chenodeoxycholic Acid co-treated with Glycodeoxycholic Acid co-treated with Glycocholic Acid] results in decreased expression of HSD17B6 mRNA (PMID 34589561)
- [the compound co-treated with Deoxycholic Acid co-treated with Chenodeoxycholic Acid co-treated with Glycodeoxycholic Acid co-treated with Glycocholic Acid co-treated with 6-hydroxy-5-((p- sulfophenyl)azo)-2-naphthalenesulfonic acid disodium salt] results in decreased expression of HSD3B7 mRNA (PMID 33819548)
- [the compound co-treated with Deoxycholic Acid co-treated with Chenodeoxycholic Acid co-treated with Glycodeoxycholic Acid co-treated with Glycocholic Acid co-treated with Acetaminophen] results in decreased expression of HSD3B7 mRNA (PMID 33819548)
- [the compound co-treated with Deoxycholic Acid co-treated with Chenodeoxycholic Acid co-treated with Glycodeoxycholic Acid co-treated with Glycocholic Acid co-treated with Cyclosporine] results in decreased expression of HSD3B7 mRNA (PMID 33819548)
- [Atazanavir Sulfate co-treated with the compound co-treated with Deoxycholic Acid co-treated with Chenodeoxycholic Acid co-treated with Glycodeoxycholic Acid co-treated with Glycocholic Acid] results in decreased expression of HSPA5 mRNA (PMID 32152650)
- [Cyclosporine co-treated with the compound co-treated with Deoxycholic Acid co-treated with Chenodeoxycholic Acid co-treated with Glycodeoxycholic Acid co-treated with Glycocholic Acid] results in increased expression of HSPA5 mRNA (PMID 32152650)
- [the compound co-treated with Deoxycholic Acid co-treated with Chenodeoxycholic Acid co-treated with Glycodeoxycholic Acid co-treated with Glycocholic Acid] results in decreased expression of HSPA5 mRNA (PMID 32152650)
- [nefazodone co-treated with the compound co-treated with Deoxycholic Acid co-treated with Chenodeoxycholic Acid co-treated with Glycodeoxycholic Acid co-treated with Glycocholic Acid] results in increased expression of HSPA5 mRNA (PMID 32152650)
- [Triclosan co-treated with the compound co-treated with Deoxycholic Acid co-treated with Chenodeoxycholic Acid co-treated with Glycodeoxycholic Acid co-treated with Glycocholic Acid] results in increased expression of HSPA6 mRNA (PMID 34589561)
- [Cyclosporine co-treated with the compound co-treated with Deoxycholic Acid co-treated with Chenodeoxycholic Acid co-treated with Glycodeoxycholic Acid co-treated with Glycocholic Acid] results in increased expression of HSPB8 mRNA (PMID 32152650)
- [6-hydroxy-5-((p- sulfophenyl)azo)-2-naphthalenesulfonic acid disodium salt co-treated with the compound co-treated with Deoxycholic Acid co-treated with Chenodeoxycholic Acid co-treated with Glycodeoxycholic Acid co-treated with Glycocholic Acid] results in increased expression of HTATIP2 mRNA (PMID 34589561)
- the compound inhibits the reaction [HUWE1 protein binds to MCL1 protein] (PMID 21507240)
- [the compound co-treated with Deoxycholic Acid co-treated with Chenodeoxycholic Acid co-treated with Glycodeoxycholic Acid co-treated with Glycocholic Acid co-treated with Atazanavir Sulfate] results in increased expression of IER3 mRNA (PMID 33819548)
- [the compound co-treated with Deoxycholic Acid co-treated with Chenodeoxycholic Acid co-treated with Glycodeoxycholic Acid co-treated with Glycocholic Acid co-treated with Cyclosporine] results in increased expression of IER3 mRNA (PMID 33819548)
- [the compound co-treated with Deoxycholic Acid co-treated with Chenodeoxycholic Acid co-treated with Glycodeoxycholic Acid co-treated with Glycocholic Acid co-treated with nefazodone] results in increased expression of IER3 mRNA (PMID 33819548)

Compound: Glycochenodeoxycholic Acid (MeSH D005999)
